GABRA3-GABRB1-GABRE-GABRQ complex
Homo sapiens, CORUM

epsilon (GABRE) and theta (GABRQ) subunits of GABAA receptors produce significant functional and pharmacological changes on the alpha3beta1 (GABRA3-GABRB1) receptors. both epsilon and theta subunits appears to increase the neurosteroid potency and reduce the neurosteroid efficacy. GABAA receptors are pentameric ligand-gated ion-channels, composed of subunits from many subunit classes: alpha1-6, beta1-3, gamma1-3, delta, epsilon, theta, pi, and rho1-3. This produces a great heterogeneity in the receptor structures and receptor properties.

Synonyms: alpha3-beta1-epsilon-theta GABA-A complex
Functions: GABA-A receptor activity; gamma-aminobutyric acid signaling pathway; chloride transmembrane transport
Drugs: The theta subunit-containing receptors were efficiently potentiated by the anesthetic etomidate, suggesting that theta subunit could bring the properties of beta2 or beta3 subunits to the receptor complex (PMID: 16412217).
Cell line: Xenopus oocytes
Purification: biophysical
Reference: PMID 16412217

Subunits (4):
- GABRQ (gamma-aminobutyric acid type A receptor subunit theta): Gamma-aminobutyric acid receptor subunit theta
- GABRB1 (gamma-aminobutyric acid type A receptor subunit beta1): Gamma-aminobutyric acid receptor subunit beta-1
- GABRE (gamma-aminobutyric acid type A receptor subunit epsilon): Gamma-aminobutyric acid receptor subunit epsilon
- GABRA3 (gamma-aminobutyric acid type A receptor subunit alpha3): Gamma-aminobutyric acid receptor subunit alpha-3
